An enzyme class
Reactions measured:
- ATP + Riboflavin-5-phosphate <-> Diphosphate + FAD
- CTP + Riboflavin-5-phosphate <-> Diphosphate + Flavin cytidine dinucleotide

EC 2.7.7.2, FAD synthetase (SABIO-RK enzyme)
Other names: ATP:FMN adenylyltransferase; FAD pyrophosphorylase; riboflavin mononucleotide adenylyltransferase; adenosine triphosphate-riboflavin mononucleotide transadenylase; adenosine triphosphate-riboflavine mononucleotide transadenylase; riboflavin adenine dinucleotide pyrophosphorylase; riboflavine adenine dinucleotide adenylyltransferase; flavin adenine dinucleotide synthetase; FADS; FMN adenylyltransferase
Class: Transferases > Transferring phosphorous-containing groups > Nucleotidyltransferases